# Nonribosomal peptide synthase roqA (roqA, UniProt B6HJU6)

Organism: Penicillium rubens Wisconsin 54-1255
EC: 2.3.2.-

## Reactions catalysed
L-Tryptophan + L-Histidine <=> Histidyltryptophyldiketopiperazine

## Function
Dipeptide synthase; part of the gene cluster that mediates the biosynthesis of the mycotoxins roquefortine C and meleagrin (PubMed:22118684, PubMed:23776469). The first stage is catalyzed by the dipeptide synthase roqA which condenses histidine and tryptophan to produce histidyltryptophanyldiketopiperazine (HTD) (PubMed:22118684, PubMed:23776469). HTD is then converted to roquefortine C through two possible pathways (PubMed:23776469). In the first pathway, prenyltransferase roqD transforms HTD to the intermediate roquefortine D, which is in turn converted to roquefortine C by the cytochrome P450 monooxygenase roqR (PubMed:23776469). In the second pathway, HTD is first converted to the intermediate dehydrohistidyltryptophanyldi-ketopiperazine (DHTD) by roqR which is then prenylated by roqD to form roquefortine C (PubMed:23776469). Roquefortine C can be further transformed to meleagrin via three more reactions including oxydation to glandicolin A by roqM, which is further reduced to glandicoline B by roqO (PubMed:23776469). Finally, glandicoline B is converted to meleagrin by the glandicoline B O-methyltransferase roqN (PubMed:22118684, PubMed:23776469). More studies identified further branching and additional metabolites produced by the roquefortine/meleagrin cluster, including roquefortine F, roquefortine L, roquefortine M, roquefortine N and neoxaline (PubMed:24225953).